Carbon fixation in photosynthetic organisms in Streptomyces coelicolor A3(2)
Subsystem of Sco-GEM, a genome-scale metabolic model of Streptomyces coelicolor A3(2). It holds 1 reaction and 1 gene.
The model file names no subsystems; reactions are grouped by the subsystem or pathway that their identifiers have in BiGG, VMH, KEGG or MetaCyc, so a group may be only a fragment of its pathway.

reaction | equation | compartment | EC | gene rule | PMID
FRU6PE4P: D-fructose-6-phosphate D-erythrose-4-phosphate-lyase (adding phosphate acetyl-phosphate-forming);fructose-6-phosphate phosphoketolase;D-fructose 6-phosphate phosphoketolase | D-Fructose 6-phosphate + Phosphate → Acetyl phosphate + D-Erythrose 4-phosphate + H2O | cytoplasm | 4.1.2.22 | SCO0617 | -